Ortholog: POU domain transcription factor, class 6
KEGG ortholog K09368
Symbol: POU6F

## Diseases
- Nephroblastoma (H02301)

## Functional classification
- KEGG Orthology (KO) > Brite Hierarchies > Protein families: genetic information processing > Transcription factors
- Transcription factors > Eukaryotic type > Helix-turn-helix > Homeo domain POU

## Genes in model organisms
- Homo sapiens (human): POU6F2, POU6F1
- Mus musculus (house mouse): Pou6f1, Pou6f2
- Rattus norvegicus (rat): Pou6f1, Pou6f2
- Danio rerio (zebrafish): pou6f2, pou6f1

## References
- Zhou H et al. Retina-derived POU-domain factor-1: a complex POU-domain gene implicated in the development of retinal ganglion and amacrine cells. J Neurosci 16:2261-74 (1996) PMID:8601806
- Suzuki N et al. Transcription factor POU6F1 is important for proliferation of clear cell adenocarcinoma of the ovary and is a potential new molecular target. Int J Gynecol Cancer 20:212-9 (2010) doi:10.1111/IGC.0b013e3181c97ae0
